Organism: Homo sapiens

## Subunits
CREB-binding protein (CREBBP, UniProt Q92793), EC 2.3.1.48. Acetylates histones, giving a specific tag for transcriptional activation. Also acetylates non-histone proteins, like NCOA3 and FOXO1. Binds specifically to phosphorylated CREB and enhances its transcriptional activity toward cAMP-responsive genes. Acts as a coactivator of ALX1 in the presence of EP300.
Mothers against decapentaplegic homolog 2 (SMAD2, UniProt Q15796). Receptor-regulated SMAD (R-SMAD) that is an intracellular signal transducer and transcriptional modulator activated by TGF-beta (transforming growth factor) and activin type 1 receptor kinases. Binds the TRE element in the promoter region of many genes that are regulated by TGF-beta and, on formation of the SMAD2/SMAD4 complex, activates transcription. May act as a tumor suppressor in colorectal carcinoma. Positively regulates PDPK1 kinase activity by stimulating its dissociation from the 14-3-3 protein YWHAQ which acts as a negative regulator.

Enzyme or complex: CREBBP-SMAD2 hexameric complex